One subsystem of OptFlux repository model iCAC490, a genome-scale metabolic model of Clostridium acetobutylicum ATCC 824: 1 reaction and 1 gene.

1. S-adenosyl-L-methionine:L-histidine N-methyltransferase, EC 2.1.1.-
   S-Adenosyl-L-methionine + L-Histidine ⇌ S-Adenosyl-L-homocysteine + 2 H+ + N(pi)-Methyl-L-histidine  (cytoplasm)
   Genes: Unassigned

Subsystem: histidine metabolism